MNXR97644: DCDP transport via dGDP antiport

Reaction: dCDP [side 1] + dGDP [side 2] = dCDP [side 2] + dGDP [side 1]
Mass and charge balanced. Transport between compartments.
Compounds:
- dCDP (MNXM411; chebi:58593), C9H12N3O10P2, charge -3, SMILES NC1=NC(=O)N([C@H]2C[C@H](O)[C@@H](COP(=O)([O-])OP(=O)([O-])[O-])O2)C=C1
- dGDP (MNXM436; chebi:58595), C10H12N5O10P2, charge -3, SMILES NC1=NC2=C(N=CN2[C@H]2C[C@H](O)[C@@H](COP(=O)([O-])OP(=O)([O-])[O-])O2)C(=O)N1

The same reaction in each source database:
- BiGG DNDPt28m (DCDP transport via dGDP antiport): DGDP C10H12N5O10P2 [cytosol] + DCDP C9H12N3O10P2 [mitochondrion] = DCDP C9H12N3O10P2 [cytosol] + DGDP C10H12N5O10P2 [mitochondrion]
- BiGG DNDPt36m (DGDP transport via dCDP antiport): DCDP C9H12N3O10P2 [cytosol] + DGDP C10H12N5O10P2 [mitochondrion] = DGDP C10H12N5O10P2 [cytosol] + DCDP C9H12N3O10P2 [mitochondrion]
- VMH DNDPt28m: dCDP [cytosol] + dGDP [mitochondrion] => dGDP [cytosol] + dCDP [mitochondrion]
- VMH DNDPt36m: dGDP [cytosol] + dCDP [mitochondrion] => dCDP [cytosol] + dGDP [mitochondrion]
